mansonone G
Mus musculus, Comparative Toxicogenomics Database, MeSH C586321

Mansonone G analog results in decreased expression of mRNA:
- Adipoq, Cebpa, Fabp4, Nampt, Pparg, Retn, Tnf (PMID 28625492)

Mansonone G results in decreased expression of mRNA:
- Adipoq, Fabp4, Nampt, Pparg, Retn, Tnf (PMID 28625492)

Mansonone G analog results in decreased expression of protein:
- Adipoq, Cebpa, Pparg (PMID 28625492)

Mansonone G results in decreased expression of protein:
- Adipoq (PMID 28625492)

Effects on cell and tissue processes:
- mansonone G analog inhibits the reaction [[[Dexamethasone co-treated with Rosiglitazone co-treated with INS1 protein] results in increased fat cell differentiation] which results in increased lipid biosynthetic process], in 3T3-L1 Cells (PMID 28625492)
- mansonone G analog results in decreased fat cell differentiation, in 3T3-L1 Cells (PMID 28625492)
- mansonone G inhibits the reaction [[[Dexamethasone co-treated with Rosiglitazone co-treated with INS1 protein] results in increased fat cell differentiation] which results in increased lipid biosynthetic process], in 3T3-L1 Cells (PMID 28625492)
- mansonone G results in decreased fat cell differentiation, in 3T3-L1 Cells (PMID 28625492)
- mansonone G analog inhibits the reaction [[Dexamethasone co-treated with Rosiglitazone co-treated with INS1 protein] results in increased lipid biosynthetic process], in 3T3-L1 Cells (PMID 28625492)
- mansonone G inhibits the reaction [[Dexamethasone co-treated with Rosiglitazone co-treated with INS1 protein] results in increased lipid biosynthetic process], in 3T3-L1 Cells (PMID 28625492)
